MNXR181571: alcohol dehydrogenase [NAD(P)+]

Reaction: NADH + H(+) + abieta-7,13-dien-18-al = isopimara-7,15-dienol + NAD(+)
Mass and charge balanced.
EC numbers: 1.1.1.71 (alcohol dehydrogenase [NAD(P)(+)])

The same reaction in each source database:
- ModelSEED rxn36245 (alcohol dehydrogenase [NAD(P)+]; ALCOHOL-DEHYDROGENASE-NADP+-RXN.c.metaexp.CPD-8693_CPD-8726_NAD_NADH; alcohol dehydrogenase [NAD(P)]; alcohol:NAD(P)+ oxidoreductase; aldehyde reductase (NADPH/NADH); retinal reductase): NAD + Isopimaradienol = NADH + H+ + Abietal
